One subsystem of iECB_1328, a genome-scale metabolic model of Escherichia coli B str. REL606: 1 reaction and 1 gene.

reaction | equation | compartment | EC | gene rule | PMID
Deoxyadenylate kinase | ATP + DAMP ⇌ ADP + DADP | cytosol | 2.7.4.11, 2.7.4.13, 2.7.4.3 | adk | -

Subsystem: purine metabolism